Organism: Homo sapiens

Regulation collected from pathway and interaction resources:
MYC (Myc proto-oncogene protein) activates [this gene product] [SPIKE; PMID 17093053]
Binding partners, no direction known: ANXA3 [HPRD, SPIKE; PMID 16169070, 17145710]; CTSE [HPRD, SPIKE; PMID 16169070, 17145710]; [this gene product] [HINT, HuRI; PMID 34516797]; HIVEP1 [HPRD, SPIKE; PMID 16169070, 17145710]; KHDRBS1 [HPRD, SPIKE; PMID 16169070, 17145710]; NAA80 [HPRD, SPIKE; PMID 16169070, 17145710]; PSMB7 [HPRD, SPIKE; PMID 16169070, 17145710]; PSME1 [HPRD, SPIKE; PMID 16169070, 17145710]; SLC25A38 [HPRD, SPIKE; PMID 16169070]

Intercellular roles and location: intracellular

Target: EMG1
Identifier: Q92979
Protein name: Ribosomal RNA small subunit methyltransferase NEP1